Aspartate carbamoyltransferase (gene PYRB, UniProt Q2GGK2, HMDBP12579); also called Aspartate transcarbamylase, ATCase

Organism: Ehrlichia chaffeensis str. Arkansas
EC: 2.1.3.2
Domains: OTCace (PF00185), OTCace_N (PF02729)

Associated metabolites
Carbamoyl

Pathways
Alanine, aspartate and glutamate metabolism (map00250); Biosynthesis of cofactors (map01240); Pyrimidine metabolism (map00240); UMP biosynthesis via de novo pathway

Gene Ontology
Biological process: cellular amino acid metabolic process; 'de novo' pyrimidine nucleobase biosynthetic process; 'de novo' UMP biosynthetic process
Molecular function: amino acid binding; aspartate carbamoyltransferase activity

References
PMID 16482227